LPS lipid A biosynthesis in Nitrosococcus oceani (strain ATCC 19707 / BCRC 17464 / JCM 30415 / NCIMB 11848 / C-107)

Class: Bacterial outer membrane biogenesis

Member: Bifunctional protein GlmU, gene glmU (Noc_3072), UniProt Q3J6N3, EC 2.7.7.23, 2.3.1.157
  alpha-D-glucosamine 1-phosphate + acetyl-CoA = N-acetyl-alpha-D-glucosamine 1-phosphate + CoA + H(+) [RHEA:13725]
  N-acetyl-alpha-D-glucosamine 1-phosphate + UTP + H(+) = UDP-N-acetyl-alpha-D-glucosamine + diphosphate [RHEA:13509]
  Cofactors: Mg(2+)
  Location: Cytoplasm
  Function: Catalyzes the last two sequential reactions in the de novo biosynthetic pathway for UDP-N-acetylglucosamine (UDP-GlcNAc). The C-terminal domain catalyzes the transfer of acetyl group from acetyl coenzyme A to glucosamine-1-phosphate (GlcN-1-P) to produce N-acetylglucosamine-1-phosphate (GlcNAc-1-P), which is converted into UDP-GlcNAc by the transfer of uridine 5-monophosphate (from uridine 5-triphosphate), a reaction catalyzed by the N-terminal domain.
  Evidence for the pathway: by sequence model
Member: Lipid-A-disaccharide synthase, gene lpxB (Noc_1753), UniProt Q3JAC1, EC 2.4.1.182
  a lipid X + a UDP-2-N,3-O-bis[(3R)-3-hydroxyacyl]-alpha-D-glucosamine = a lipid A disaccharide + UDP + H(+) [RHEA:67828]
  Evidence for the pathway: by sequence model
Member: UDP-3-O-acylglucosamine N-acyltransferase, gene lpxD (Noc_0229), UniProt Q3JEI7, EC 2.3.1.191
  a UDP-3-O-[(3R)-3-hydroxyacyl]-alpha-D-glucosamine + a (3R)-hydroxyacyl-[ACP] = a UDP-2-N,3-O-bis[(3R)-3-hydroxyacyl]-alpha-D-glucosamine + holo-[ACP] + H(+) [RHEA:53836]
  Evidence for the pathway: by sequence model
